REST: innate immunity interactions
Curated in InnateDB. Organism: Homo sapiens.

REST physically associates with RPS3 promoter (physical association; RPS3 DNA). chromatin immunoprecipitation array, epithelial cell, cervical cancer cell line, PMID 24852203